Benfluorex hydrochloride
KEGG drug D07508
Also called: Mediator (TN)

Properties:
* Formula: C19H20F3NO2. HCl
* Exact mass: 387.1213
* Mol weight: 387.82

Efficacy:
* Antihyperlipidemic

Interactions:
* Drug interaction

Class:
* Antidiabetic agent
* DG02044  Hypoglycemic agent
* Gastrointestinal agent
* DG01705  Anoretic
* DG01704  Phenethylamine anorexic

Classification:
* Anatomical Therapeutic Chemical (ATC) classification > A ALIMENTARY TRACT AND METABOLISM > A10 DRUGS USED IN DIABETES > A10B BLOOD GLUCOSE LOWERING DRUGS, EXCL. INSULINS > A10BX Other blood glucose lowering drugs, excl. insulins > A10BX06 Benfluorex
* Drug groups > Antidiabetic agent > DG02044  Hypoglycemic agent > DG00121  Benfluorex
* Drug groups > Gastrointestinal agent > DG01705  Anoretic > DG01704  Phenethylamine anorexic > DG00121  Benfluorex

Comment:
* ATC code: A10BX06
* Chemical structure group: DG00121

Cross-references:
* CAS: 23642-66-2
* PubChem: 51091832
* LigandBox: D07508
* J-GLOBAL: J245.448C
